Intracellular copper, increased leads to Iron-sulfur cluster assembly, impaired
Key event relationship 3574, AOP-Wiki
Upstream event: Intracellular copper, increased
Downstream event: Iron-sulfur cluster assembly, impaired

Part of:
- Increase of intracellular copper leading to cuproptosis via interference with energy metabolism (AOP 590)